alternansucrase
EC 2.4.1.140
Class: Transferases > Glycosyltransferases > Hexosyltransferases
Systematic name: sucrose:(1->6)[(1->3)]-alpha-D-glucan 6(3)-alpha-D-glucosyltransferase
Also called: sucrose-1,6(3)-alpha-glucan 6(3)-alpha-glucosyltransferase; sucrose:1,6-, 1,3-alpha-D-glucan 3-alpha- and 6-alpha-D-glucosyltransferase; sucrose:1,6(1,3)-alpha-D-glucan 6(3)-alpha-D-glucosyltransferase

Reaction:
  Transfers alternately an alpha-D-glucosyl residue from sucrose to the 6-position and the 3-position of the non-reducing terminal residue of an alpha-D-glucan, thus producing a glucan having alternating alpha-(1->6)- and alpha-(1->3)-linkages

Comment:
  The glucansucrases transfer a D-glucosyl residue from sucrose to a glucan chain. They are classified based on the linkage by which they attach the transferred residue. In some cases, in which the enzyme forms more than one linkage type, classification relies on the relative proportion of the linkages that are generated. This enzyme forms both alpha(1->3) and alpha(1->6) linkages in approximately equal amounts by alternating the linkage type. cf. EC 2.4.1.125, sucrose---1,6-alpha-glucan 3(6)-alpha-glucosyltransferase.

History:
  EC 2.4.1.140 created 1984, modified 2003

References:
  Cote GL and Robyt JF. Isolation and partial characterization of an extracellular glucansucrase from Leuconostoc mesenteroides NRRL B-1355 that synthesizes an alternating (1 goes to 6), (1 goes to 3)-alpha-D-glucan. Carbohydr Res 101:57-74 (1982) PMID:7060056
  Arguello-Morales MA et al. Sequence analysis of the gene encoding alternansucrase, a sucrose glucosyltransferase from Leuconostoc mesenteroides NRRL B-1355. FEMS Microbiol Lett 182:81-5 (2000) PMID:10612736
